Thallium
Mus musculus, Comparative Toxicogenomics Database, MeSH D013793

Thallium affects the activity of protein:
- Kcnma1 (PMID 16636204)

Interactions in context:
- 10,10-bis(4-pyridinylmethyl)-9(10H)-anthracenone affects the reaction [[Potassium results in increased activity of KCNQ2 protein] which results in increased import of Thallium] (PMID 15634793)
- ezogabine affects the reaction [[Potassium results in increased activity of KCNQ2 protein] which results in increased import of Thallium] (PMID 15634793)
- [Potassium results in increased activity of KCNQ2 protein] which results in increased import of Thallium (PMID 15634793)
